Pathway figure: Canonical pathways by IPA: antigen presentation pathway in the NC vs
Paper: Genomic data on breast cancer transcript profile modulation by 17beta-hydroxysteroid dehydrogenase type 1 and 17-beta-estradiol. Juliette A. Aka, et al. Data Brief. 2016 Dec;9:1000-1012. PMC5122694, Fig. 3
Candidate Homo sapiens genes, from OCR of the figure and alias matching: CD4, CALR, CIITA, IFNG

Caption: Canonical pathways by IPA: antigen presentation pathway in the NC vs. NC+E2 contrast.
